MNXR170551: carotenoid chi-ring synthase

Reaction: 2 AH2 + a carotenoid chi-end derivative = 2 A + a carotenoid beta-end derivative
Not balanced or not checked.
Compounds:
- AH2 (MNXM1105763; chebi:17499), H4*, charge 0, SMILES [H][*]([H])([H])[H]
- a carotenoid chi-end derivative (MNXM742262; chebi:139130), C19H23*, charge 0, SMILES [*]/C=C(C)/C=C/C=C(C)/C=C/C1=CC=C(C)C(C)=C1C
- A (MNXM35; chebi:13193), H4*, charge 0, SMILES [H][*]([H])([H])[H]
- a carotenoid beta-end derivative (MNXM742260; chebi:139120), C19H27*, charge 0, SMILES [*]/C=C(C)/C=C/C=C(C)/C=C/C1=C(C)CCCC1(C)C
EC numbers: 1.3.99.40 (carotenoid chi-ring synthase)

The same reaction in each source database:
- Rhea 55656: a carotenoid beta-end derivative + 2 A = a carotenoid chi-end derivative + 2 AH2
